MNXR194262: reaction in the MetaNetX namespace

Reaction: 8 AH2 (MNXM1105763) + a 2,3-bis-O-(geranylgeranyl)-sn-glycerol 1-phospholipid (MNXM148707) = a 2,3-bis-O-phytanyl-sn-glycerol 1-phospholipid (MNXM148708) + 8 A (MNXM35)
Not balanced or not checked.

The same reaction in each source database:
- Rhea 64376: a 2,3-bis-O-phytanyl-sn-glycerol 1-phospholipid + 8 A = a 2,3-bis-O-(geranylgeranyl)-sn-glycerol 1-phospholipid + 8 AH2
